Nitrofurazone
Rattus norvegicus, Comparative Toxicogenomics Database, MeSH D009583

Nitrofurazone results in increased expression of mRNA:
- Ccne1, Hras, Jun, Myc, Tgfa, Tnf (PMID 15945272)
- Mir128-1 (PMID 32418910)

Nitrofurazone results in decreased expression of protein:
- Lhb, Prl (PMID 11548123)

Nitrofurazone binds to protein:
- Gsk3b (PMID 18222664)

Interactions in context:
- Acetylcysteine inhibits the reaction [Nitrofurazone results in increased expression of CCNE1 mRNA] (PMID 15945272)
- Acetylcysteine inhibits the reaction [Nitrofurazone results in increased expression of HRAS mRNA] (PMID 15945272)
- Acetylcysteine inhibits the reaction [Nitrofurazone results in increased expression of JUN mRNA] (PMID 15945272)
- Acetylcysteine inhibits the reaction [Nitrofurazone results in increased expression of MYC mRNA] (PMID 15945272)
- [Nitrofurazone co-treated with POR protein co-treated with Copper] results in increased abundance of 8-Hydroxy-2'-Deoxyguanosine (PMID 15488632)
- Nitrofurazone inhibits the reaction [POR protein results in increased metabolism of Misonidazole] (PMID 6802140)
- Acetylcysteine inhibits the reaction [Nitrofurazone results in increased expression of TGFA mRNA] (PMID 15945272)
- Acetylcysteine inhibits the reaction [Nitrofurazone results in increased expression of TNF mRNA] (PMID 15945272)

Effects on cell and tissue processes:
- Nitrofurazone results in increased apoptotic DNA fragmentation, in Spermatozoa (PMID 11548123)
- Nitrofurazone results in increased apoptotic process, in Spermatozoa (PMID 11548123)
- [Nitrofurazone co-treated with POR protein co-treated with Copper] results in increased response to oxidative stress, in Thymus Gland (PMID 15488632)
- Nitrofurazone affects spermatogenesis, in Spermatozoa (PMID 32418910)
- Nitrofurazone affects testosterone biosynthetic process, in Serum (PMID 32418910)
- [Nitrofurazone affects testosterone biosynthetic process] which results in decreased abundance of Testosterone, in Serum (PMID 32418910)
- Nitrofurazone results in increased vacuole organization, in Sertoli Cells (PMID 32418910)
